MNXR165645: reaction in the MetaNetX namespace

Reaction: (2E)-geranyl diphosphate (MNXM100) + 5-methylaminomethyl-2-thiouridine(34) in tRNA (MNXM1089959) = 5-methylaminomethyl-S-(2E)-geranyl-thiouridine(34) in tRNA (MNXM1090933) + diphosphate (MNXM11)
Not balanced or not checked.

The same reaction in each source database:
- Rhea 14085: 5-methylaminomethyl-2-thiouridine(34) in tRNA + (2E)-geranyl diphosphate = 5-methylaminomethyl-S-(2E)-geranyl-thiouridine(34) in tRNA + diphosphate
